Target: C1orf54
Organism: Homo sapiens
Identifier: Q8WWF1
Protein name: Uncharacterized protein C1orf54

Regulation collected from pathway and interaction resources:
- HIF1A (Hypoxia-inducible factor 1-alpha) regulates transcription of C1orf54 [HTRIdb; PMID 19828020]

Intercellular roles and location: ecm, intracellular, secreted